# Diphosphoinositol polyphosphate phosphohydrolase 1 (gene NUDT3, UniProt O95989, HMDBP08781, locus 6p21.2); also called DIPP-1, Diadenosine 5',5'''-P1,P6-hexaphosphate hydrolase 1, Nucleoside diphosphate-linked moiety X motif 3, Nudix motif 3

Organism: Homo sapiens
EC: 3.6.1.52, 3.6.1.61, 3.6.1.10, 3.6.1.62, 3.6.1.59
Location: Cytoplasm (Probable)
General function: Involved in hydrolase activity
Specific function: Cleaves a beta-phosphate from the diphosphate groups in PP-InsP5 (diphosphoinositol pentakisphosphate) and [PP]2-InsP4 (bisdiphosphoinositol tetrakisphosphate), suggesting that it may play a role in signal transduction. InsP6 (inositol hexakisphophate) is not a substrate. Acts as a negative regulator of the ERK1/2 pathway. Also able to catalyze the hydrolysis of dinucleoside oligophosphates, with Ap6A and Ap5A being the preferred substrates. The major reaction products are ADP and p4a from Ap6A and ADP and ATP from Ap5A. Also able to hydrolyze 5-phosphoribose 1-diphosphate.
Domains: NUDIX (PF00293)

## Reactions
Diphospho-myo-inositol polyphosphate + Water = myo-inositol polyphosphate + Phosphate (experimental data)

## Associated metabolites
Magnesium; Diadenosine hexaphosphate; Phosphate; Water; myo-Inositol hexakisphosphate; 5-Diphosphoinositol pentakisphosphate

## Pathways
Inositol Phosphate Metabolism (SMP00462)

## Gene Ontology
Biological process: diphosphoinositol polyphosphate catabolic process; diadenosine polyphosphate catabolic process; cell-cell signaling
Cellular component: cytoplasm
Function: hydrolase activity; catalytic activity
Molecular function: diphosphoinositol-polyphosphate diphosphatase activity; inositol-5-diphosphate-1,2,3,4,6-pentakisphosphate diphosphatase activity; inositol-3-diphosphate-1,2,4,5,6-pentakisphosphate diphosphatase activity; inositol-3,5-bisdiphosphate-2,3,4,6-tetrakisphosphate 5-diphosphatase activity; inositol-1-diphosphate-2,3,4,5,6-pentakisphosphate diphosphatase activity; inositol-1,5-bisdiphosphate-2,3,4,6-tetrakisphosphate 5-diphosphatase activity; inositol-1,5-bisdiphosphate-2,3,4,6-tetrakisphosphate 1-diphosphatase activity; inositol diphosphate tetrakisphosphate diphosphatase activity; magnesium ion binding

## References
PMID 14574404, PMID 14702039, PMID 15489334, PMID 12370170, PMID 9822604, PMID 10419486, PMID 10585413, PMID 19585659